(indol-3-yl)butanoate + UDP-alpha-D-glucose = 4-(indol-3-yl)butanoyl-beta-D-glucose + UDP
Rhea reaction RHEA:62708

Left side:
- (indol-3-yl)butanoate [indole-3-butyrate]: CHEBI:143274; formula C12H12NO2, charge -1; SMILES O=C([O-])CCCc1c[nH]c2ccccc12
- UDP-alpha-D-glucose [UDP-α-D-glucose(2−)]: CHEBI:58885; formula C15H22N2O17P2, charge -2; SMILES O=c1ccn([C@@H]2O[C@H](COP(=O)([O-])OP(=O)([O-])O[C@H]3O[C@H](CO)[C@@H](O)[C@H](O)[C@H]3O)[C@@H](O)[C@H]2O)c(=O)[nH]1
Right side:
- 4-(indol-3-yl)butanoyl-beta-D-glucose [4-(indol-3-yl)butanoyl-β-D-glucose]: CHEBI:145927; formula C18H23NO7, charge 0; SMILES O=C(CCCc1c[nH]c2ccccc12)O[C@@H]1O[C@H](CO)[C@@H](O)[C@H](O)[C@H]1O
- UDP [UDP(3−)]: CHEBI:58223; formula C9H11N2O12P2, charge -3; SMILES O=c1ccn([C@@H]2O[C@H](COP(=O)([O-])OP(=O)([O-])[O-])[C@@H](O)[C@H]2O)c(=O)[nH]1
Reaction SMILES (left to right): O=C([O-])CCCC1=CN/C2=C\C=C/C=C\12.O=C1C=CN([C@@H]2O[C@H](COP(=O)([O-])OP(=O)([O-])O[C@H]3O[C@H](CO)[C@@H](O)[C@H](O)[C@H]3O)[C@@H](O)[C@H]2O)C(=O)N1>>O=C(CCCC1=CN/C2=C\C=C/C=C\12)O[C@@H]1O[C@H](CO)[C@@H](O)[C@H](O)[C@H]1O.O=C1C=CN([C@@H]2O[C@H](COP(=O)([O-])OP(=O)([O-])[O-])[C@@H](O)[C@H]2O)C(=O)N1
Status: approved, chemically balanced.
Gene Ontology function: GO:0052638 indole-3-butyrate beta-glucosyltransferase activity
Cross-references: MetaCyc RXN-11655

Enzymes curated in Swiss-Prot (1 proteins, 1 organisms):
- Arabidopsis thaliana (Mouse-ear cress): UGT74E2, UDP-glycosyltransferase 74E2 (Q9SYK9; experimental; PMID:20798329)

Literature: PMID:20798329
